One subsystem of OptFlux repository model iCyc792, a genome-scale metabolic model of an organism that the file does not name: 3 reactions and 3 genes.
The model file names no subsystems; reactions are grouped by the subsystem or pathway that their identifiers have in BiGG, VMH, KEGG or MetaCyc, so a group may be only a fragment of its pathway.

1. Sulfatide sulfohydrolase, EC 3.1.6.1
   H2O + Sulfatide → H+ + Sulfate + Cerebroside  (cytosol)
   Genes: PCC7424_1202 or PCC7424_3832

2. beta-D-Galactosyl-1,4-beta-D-glucosylceramide galactohydrolase, EC 3.2.1.23
   H2O + LacCer → beta D-Galactose + Glucocerebroside  (cytosol)
   Genes: PCC7424_4426

3. beta-D-Galactosyl-1,4-beta-D-glucosylceramide galactohydrolase, EC 3.2.1.23
   H2O + LacCer → Galactose + Glucocerebroside  (cytosol)
   Genes: PCC7424_4426

Subsystem: Sphingolipid metabolism